Category: PPM1A
Organism: Homo sapiens
Source: Phosphatome, subfamily

Members (3):
1. PPM1A, PPM1B, PPM1N